# Nasaruplase
KEGG drug group DG01700

Class:
Blood modifier agent
DG01950  Antithrombotic agent
DG01707  Fibrinolytic
DG01701  Urokinase-type plasminogen activator

Members:
D03324  Nasaruplase (cell culture) (JAN)
D05123  Nasaruplase beta (USAN/INN)
